Left side:
- cholesterol sulfate [cholesterol sulfate(1−)]: CHEBI:136579; formula C27H45O4S, charge -1; SMILES CC(C)CCC[C@@H](C)[C@H]1CC[C@H]2[C@@H]3CC=C4C[C@@H](OS(=O)(=O)[O-])CC[C@]4(C)[C@H]3CC[C@]12C
- reduced [NADPH--hemoprotein reductase]: GENERIC:11964; reactive part FMNH2 (CHEBI:57618)
- O2 [dioxygen]: CHEBI:15379; formula O2, charge 0; SMILES O=O
Right side:
- (24S)-hydroxycholesterol 3-sulfate [(24S)-hydroxycholesterol 3-sulfate(1−)]: CHEBI:136567; formula C27H45O5S, charge -1; SMILES CC(C)[C@@H](O)CC[C@@H](C)[C@H]1CC[C@H]2[C@@H]3CC=C4C[C@@H](OS(=O)(=O)[O-])CC[C@]4(C)[C@H]3CC[C@]12C
- oxidized [NADPH--hemoprotein reductase]: GENERIC:11965; reactive part FMN (CHEBI:58210)
- H2O [water]: CHEBI:15377; formula H2O, charge 0; SMILES O
- H(+) [hydron]: CHEBI:15378; formula H, charge 1; SMILES [H+]
Reaction SMILES (left to right): [H][C@@]12C/C=C3/C[C@@H](OS(=O)(=O)[O-])CC[C@]3(C)[C@@]1([H])CC[C@@]1(C)[C@@]2([H])CC[C@]1([H])[C@H](C)CCCC(C)C.CC1=C(C)C=C2C(=C1)NC1=C(NC(=O)NC1=O)N2C[C@H](O)[C@H](O)[C@H](O)COP(=O)([O-])[O-].O=O>>[H][C@@]12C/C=C3/C[C@@H](OS(=O)(=O)[O-])CC[C@]3(C)[C@@]1([H])CC[C@@]1(C)[C@@]2([H])CC[C@]1([H])[C@H](C)CC[C@H](O)C(C)C.CC1=C(C)C=C2C(=C1)/N=C1/C(=O)[N-]C(=O)N=C1N2C[C@H](O)[C@H](O)[C@H](O)COP(=O)([O-])[O-].[H]O[H].[H+]
Status: approved, chemically balanced.

Literature: PMID:18621681

These participants make up RHEA:58840: cholesterol sulfate + reduced [NADPH--hemoprotein reductase] + O2 = (24S)-hydroxycholesterol 3-sulfate + oxidized [NADPH--hemoprotein reductase] + H2O + H(+)
